SynGO synapse annotation of Rab27b
GO-CAM causal activity model. Organism: Rattus norvegicus.
Rationale: Rab27b is present on a subset of synaptic vesicles where it is involved in the regulating of SV recycling. Uniprot: has lipid anchor. Experimental description: Sequencing of cDNA encoded by plasmid. Not mentioned in the paper. 19/01/2017 Pim Note: please note that the expert that created this annotation is part of the lab that created this publication. The species information is therefore derived from direct communication with the authors. 3/2/2017 Pim: Note: the Rab27b protein is shown to be preset in rat preparations with antibodies (Fig.5). In Fig 7 Rab27b is shown to have functional consequens for SV release. For the CC anotation the rat data is sufficient; I corrected the species to Rat.
Gene products: Rab27b

Annotated activities:
1. activity of Rab27b [cell fractionation, cell-based assay, confocal microscopy, immunodetection assay, mass spectrometry, qualitative western immunoblotting: PMID 20926670]
   occurs in: synaptic vesicle membrane (part of cerebral hemisphere) [PMID 20926670]
2. activity of Rab27b [cell fractionation, cell-based assay, confocal microscopy, immunodetection assay, mass spectrometry, qualitative western immunoblotting: PMID 20926670]
   occurs in: synaptic vesicle membrane (part of hippocampal formation) [PMID 20926670]